Relations between molecules in a Homo sapiens pathway from Biofactoid.
These relations were computed from reaction records, so a cited paper may support only one of the underlying steps.

Found in complexes with one another: EXOC2, EXOC3, EXOC4 [PMID 11493706, 14681455, 22420621, 25964651, 26240175].

Genes (3): EXOC2, EXOC3, EXOC4

Pathway: The autophagy protein Becn1 improves insulin sensitivity by promoting adiponectin secretion via exocyst binding.